Respiration

ModelSEED model template for fungi. Each reaction is followed by the functional roles that bring it into a model.

O2 + 4 Cytochrome c2+ <=> 2 H2O + 4 Cytochrome c3+ (rxn00058; conditional)
  requires: cb-type cytochrome c oxidase subunit IV [EC:1.9.3.1] OR Alternative cytochrome c oxidase polypeptide CoxN (EC 1.9.3.1) OR Cytochrome c oxidase polypeptide II (EC 1.9.3.1) OR Cytochrome c oxidase polypeptide Vb, mitochondrial precursor (EC 1.9.3.1) OR Cytochrome c oxidase polypeptide Va, mitochondrial precursor (EC 1.9.3.1) OR Cytochrome c oxidase subunit CcoP (EC 1.9.3.1) OR Alternative cytochrome c oxidase polypeptide CoxO (EC 1.9.3.1) OR Alternative cytochrome c oxidase polypeptide CoxM (EC 1.9.3.1) OR Cytochrome c oxidase, subunit IV (EC 1.9.3.1) OR Cytochrome c oxidase polypeptide I (EC 1.9.3.1) OR Cytochrome c oxidase subunit 2a (EC 1.9.3.1) OR Cytochrome c oxidase polypeptide VIa-liver, mitochondrial precursor (EC 1.9.3.1) OR Alternative cytochrome c oxidase polypeptide CoxP (EC 1.9.3.1) OR Cytochrome c oxidase polypeptide IV(EC 1.9.3.1) OR Cytochrome c oxidase polypeptide IIA (EC 1.9.3.1) OR Cytochrome c oxidase subunit CcoQ (EC 1.9.3.1) OR Cytochrome c oxidase polypeptide VIIc, mitochondrial precursor (EC 1.9.3.1) OR Cytochrome c oxidase subunit CcoO (EC 1.9.3.1) OR Cytochrome c oxidase subunit CcoN (EC 1.9.3.1) OR Cytochrome c oxidase polypeptide III (EC 1.9.3.1) OR cytochrome-c oxidase (EC 1.9.3.1)
Citrate => Isocitrate (rxn00973; conditional)
  requires: Aconitate hydratase small subunit (EC 4.2.1.3) AND Aconitate hydratase 2 (EC 4.2.1.3) AND 2-methylisocitrate dehydratase (EC 4.2.1.99) AND Aconitate hydratase (EC 4.2.1.3) AND Aconitate hydratase large subunit (EC 4.2.1.3)
NADP + H+ + Reducedferredoxin <=> NADPH + Oxidizedferredoxin (rxn05937; conditional)
  requires: Ferredoxin--NADP(+) reductase, actinobacterial (eukaryote-like) type (EC 1.18.1.2) OR Ferredoxin--NADP(+) reductase (EC 1.18.1.2)
NADP + Protein dithiol <=> NADPH + H+ + Protein disulfide (rxn06526; conditional)
  requires: Cytochrome c-type biogenesis protein DsbD, protein-disulfide reductase (EC 1.8.1.8)
NADH + H+ + d-biotin d-sulfoxide => H2O + NAD + BIOT (rxn08178; conditional)
  requires: Biotin sulfoxide reductase (EC 1.-.-.-)
H2O + Heme + Farnesyldiphosphate <=> PPi + hemeO (rxn08707; conditional)
  requires: Heme O synthase, protoheme IX farnesyltransferase (EC 2.5.1.-) COX10-CtaB
NADPH + H+ + Ubiquinone-8 => NADP + Ubiquinol-8 (rxn08977; conditional)
  requires: NAD(P)H-quinone oxidoreductase chain K (EC 1.6.5.2) AND NAD(P)H-quinone oxidoreductase subunit 3 (EC 1.6.5.2) AND NAD(P)H-quinone oxidoreductase chain 5 (EC 1.6.5.2) AND NAD(P)H-quinone oxidoreductase chain J (EC 1.6.5.2) AND NAD(P)H-quinone oxidoreductase chain H (EC 1.6.5.2) AND NAD(P)H-quinone oxidoreductase chain I (EC 1.6.5.2)
ADP [inside] + Phosphate [inside] + 4 H+ [outside] <=> H2O [inside] + ATP [inside] + 3 H+ [inside] (rxn10042; conditional)
  requires: ATP synthase B chain (EC 3.6.3.14) AND ATP synthase delta chain (EC 3.6.3.14) AND ATP synthase beta chain (EC 3.6.3.14) AND ATP synthase protein I AND ATP synthase gamma chain (EC 3.6.3.14) AND ATP synthase epsilon chain (EC 3.6.3.14) AND ATP synthase alpha chain (EC 3.6.3.14) AND ATP synthase A chain (EC 3.6.3.14) AND ATP synthase C chain (EC 3.6.3.14)
0.5 O2 [inside] + 4 H+ [inside] + 2 Cytochrome c2+ [inside] <=> H2O [inside] + 4 H+ [outside] + 2 Cytochrome c3+ [inside] (rxn10043; conditional)
  requires: Cytochrome c oxidase polypeptide I (EC 1.9.3.1) AND Cytochrome c oxidase, subunit IV (EC 1.9.3.1) AND Cytochrome c oxidase polypeptide II (EC 1.9.3.1) AND Cytochrome c oxidase polypeptide III (EC 1.9.3.1)
0.5 O2 [inside] + 4 H+ [inside] + mql7 [inside] => H2O [inside] + 4 H+ [outside] + Menaquinone 7 [inside] (rxn10046; conditional)
  requires: AA3-600 quinol oxidase subunit I AND AA3-600 quinol oxidase subunit IIII AND AA3-600 quinol oxidase subunit II AND AA3-600 quinol oxidase subunit IV
2 H+ [inside] + H2 [inside] + Ubiquinone-8 [inside] => 2 H+ [outside] + Ubiquinol-8 [inside] (rxn10118; conditional)
  requires: (Uptake hydrogenase large subunit (EC 1.12.99.6) AND Uptake hydrogenase small subunit precursor (EC 1.12.99.6)) OR (Ni,Fe-hydrogenase I cytochrome b subunit AND Ni,Fe-hydrogenase III medium subunit AND Formate hydrogenlyase subunit 3 AND Formate hydrogenlyase subunit 2 AND Formate hydrogenlyase subunit 7 AND Cytochrome d ubiquinol oxidase subunit I (EC 1.10.3.-) AND Formate hydrogenlyase subunit 6 AND Formate hydrogenlyase subunit 4 AND Formate hydrogenlyase complex 3 iron-sulfur protein AND Formate hydrogenlyase subunit 5)
DMSO + Menaquinol 8 <=> H2O + Methyl sulfide + Menaquinone 8 (rxn08354; conditional)
  requires: Anaerobic dimethyl sulfoxide reductase chain B (EC 1.8.99.-) AND Anaerobic dimethyl sulfoxide reductase chain C (EC 1.8.99.-) AND Anaerobic dimethyl sulfoxide reductase chain A (EC 1.8.99.-)
NADPH + H+ + Menaquinone 8 => NADP + Menaquinol 8 (rxn08978; conditional)
  requires: NAD(P)H-quinone oxidoreductase chain K (EC 1.6.5.2) AND NAD(P)H-quinone oxidoreductase subunit 3 (EC 1.6.5.2) AND NAD(P)H-quinone oxidoreductase chain 5 (EC 1.6.5.2) AND NAD(P)H-quinone oxidoreductase chain J (EC 1.6.5.2) AND NAD(P)H-quinone oxidoreductase chain H (EC 1.6.5.2) AND NAD(P)H-quinone oxidoreductase chain I (EC 1.6.5.2)
H+ + (CH3)3NO + Menaquinol 8 <=> H2O + (CH3)3N + Menaquinone 8 (rxn09313; conditional)
  requires: Anaerobic dimethyl sulfoxide reductase chain B (EC 1.8.99.-) AND Anaerobic dimethyl sulfoxide reductase chain C (EC 1.8.99.-) AND Anaerobic dimethyl sulfoxide reductase chain A (EC 1.8.99.-)
2 H+ [inside] + H2 [inside] + Menaquinone 8 [inside] => 2 H+ [outside] + Menaquinol 8 [inside] (rxn10119; conditional)
  requires: Uptake hydrogenase large subunit (EC 1.12.99.6) AND Uptake hydrogenase small subunit precursor (EC 1.12.99.6)
NADH [inside] + 3 H+ [inside] + Menaquinone 8 [inside] => NAD [inside] + 2 H+ [outside] + Menaquinol 8 [inside] (rxn10123; conditional)
  requires: (NADH-quinone oxidoreductase subunit 15 (EC 1.6.99.5) AND NADH-quinone oxidoreductase chain F 2 (EC 1.6.99.5)) OR NADH oxidase (EC 1.6.99.3) OR (NAD(P)H-quinone oxidoreductase chain K (EC 1.6.5.2) AND NAD(P)H-quinone oxidoreductase subunit 3 (EC 1.6.5.2) AND NAD(P)H-quinone oxidoreductase chain 5 (EC 1.6.5.2) AND NAD(P)H-quinone oxidoreductase chain J (EC 1.6.5.2) AND NAD(P)H-quinone oxidoreductase chain H (EC 1.6.5.2) AND NAD(P)H-quinone oxidoreductase chain I (EC 1.6.5.2))
DMSO + 2-Demethylmenaquinol 8 <=> H2O + Methyl sulfide + 2-Demethylmenaquinone 8 (rxn08356; conditional)
  requires: Anaerobic dimethyl sulfoxide reductase chain B (EC 1.8.99.-) AND Anaerobic dimethyl sulfoxide reductase chain C (EC 1.8.99.-) AND Anaerobic dimethyl sulfoxide reductase chain A (EC 1.8.99.-)
NADPH + H+ + 2-Demethylmenaquinone 8 => NADP + 2-Demethylmenaquinol 8 (rxn08979; conditional)
  requires: NAD(P)H-quinone oxidoreductase chain K (EC 1.6.5.2) AND NAD(P)H-quinone oxidoreductase subunit 3 (EC 1.6.5.2) AND NAD(P)H-quinone oxidoreductase chain 5 (EC 1.6.5.2) AND NAD(P)H-quinone oxidoreductase chain J (EC 1.6.5.2) AND NAD(P)H-quinone oxidoreductase chain H (EC 1.6.5.2) AND NAD(P)H-quinone oxidoreductase chain I (EC 1.6.5.2)
H+ + (CH3)3NO + 2-Demethylmenaquinol 8 <=> H2O + (CH3)3N + 2-Demethylmenaquinone 8 (rxn09315; conditional)
  requires: Anaerobic dimethyl sulfoxide reductase chain B (EC 1.8.99.-) AND Anaerobic dimethyl sulfoxide reductase chain C (EC 1.8.99.-) AND Anaerobic dimethyl sulfoxide reductase chain A (EC 1.8.99.-)
2 H+ [inside] + H2 [inside] + 2-Demethylmenaquinone 8 [inside] => 2 H+ [outside] + 2-Demethylmenaquinol 8 [inside] (rxn10117; conditional)
  requires: Uptake hydrogenase large subunit (EC 1.12.99.6) AND Uptake hydrogenase small subunit precursor (EC 1.12.99.6)
NADH [inside] + 3.8 H+ [inside] + 2-Demethylmenaquinone 8 [inside] <=> NAD [inside] + 2.8 H+ [outside] + 2-Demethylmenaquinol 8 [inside] (rxn10124; conditional)
  requires: (NADH-quinone oxidoreductase subunit 15 (EC 1.6.99.5) AND NADH-quinone oxidoreductase chain F 2 (EC 1.6.99.5)) OR NADH oxidase (EC 1.6.99.3) OR (NAD(P)H-quinone oxidoreductase chain K (EC 1.6.5.2) AND NAD(P)H-quinone oxidoreductase subunit 3 (EC 1.6.5.2) AND NAD(P)H-quinone oxidoreductase chain 5 (EC 1.6.5.2) AND NAD(P)H-quinone oxidoreductase chain J (EC 1.6.5.2) AND NAD(P)H-quinone oxidoreductase chain H (EC 1.6.5.2) AND NAD(P)H-quinone oxidoreductase chain I (EC 1.6.5.2))